HPRT1 deficiency in guanine metabolism
KEGG network element N01424, Homo sapiens
Type: Reference

## Definition
Guanine -- GDA >> XDH -> Urate

## Steps
1) Guanine is converted or moved to Urate by GDA, then XDH.

## Metabolites
* Guanine (C00242)
* Urate (C00366)

## Genes
* GDA; guanine deaminase (GeneID 9615)
* XDH; xanthine dehydrogenase (GeneID 7498)

## Network maps
* Purine salvage pathway (nt06027)

## Pathways
* Purine metabolism (hsa00230)

## References
* Torres RJ and Puig JG. Hypoxanthine-guanine phosophoribosyltransferase (HPRT) deficiency: Lesch-Nyhan syndrome. Orphanet J Rare Dis 2:48 (2007) doi:10.1186/1750-1172-2-48
